RHEA:13101: urocanate hydratase

Enzyme classification: EC 4.2.1.49, urocanate hydratase
Equation: 4-imidazolone-5-propanoate = trans-urocanate + H2O
Left side:
- 4-imidazolone-5-propanoate [3-(4-oxo-4,5-dihydro-1H-imidazol-5-yl)propanoate(1−)]: CHEBI:77893; formula C6H7N2O3, charge -1; SMILES O=C([O-])CC[c-]1[nH]c[nH+]c1=O
Right side:
- trans-urocanate: CHEBI:17771; formula C6H5N2O2, charge -1; SMILES O=C([O-])/C=C/c1c[nH]cn1
- H2O [water]: CHEBI:15377; formula H2O, charge 0; SMILES O
Reaction SMILES (left to right): O=C([O-])CC[C-]1NC=[NH+]C1=O>>O=C([O-])/C=C/C1=CNC=N1.[H]O[H]
Status: approved, chemically balanced.
Gene Ontology function: GO:0016153 urocanate hydratase activity
Cross-references: Reactome R-HSA-70903.6; MetaCyc UROCANATE-HYDRATASE-RXN; KEGG R02914

Enzymes curated in Swiss-Prot (170 proteins, 170 organisms):
- Bacillus subtilis (strain 168): hutU, Urocanate hydratase (P25503; experimental; PMID:4990470)
- Homo sapiens (Human): UROC1, Urocanate hydratase (Q96N76; experimental; PMID:19304569)
- Pseudomonas putida (Arthrobacter siderocapsulatus): hutU, Urocanate hydratase (P25080; experimental; PMID:7901006)
- Acidiphilium cryptum (strain JF-5): hutU, Urocanate hydratase (A5FZC1; by sequence model)
- Acinetobacter baumannii (strain AB0057): hutU, Urocanate hydratase (B7I271; by sequence model)
- Acinetobacter baumannii (strain AB307-0294): hutU, Urocanate hydratase (B7GUU5; by sequence model)
- Acinetobacter baumannii (strain ACICU): hutU, Urocanate hydratase (B2I2C4; by sequence model)
- Acinetobacter baumannii (strain AYE): hutU, Urocanate hydratase (B0V9X6; by sequence model)
- Acinetobacter baumannii (strain SDF): hutU, Urocanate hydratase (B0VPV2; by sequence model)
- Agrobacterium fabrum (strain C58 / ATCC 33970) (Agrobacterium tumefaciens (strain C58)): hutU, Urocanate hydratase (Q8U8Z9; by sequence model)
- Aliivibrio salmonicida (strain LFI1238) (Vibrio salmonicida (strain LFI1238)): hutU, Urocanate hydratase (B6ERX7; by sequence model)
- Azotobacter vinelandii (strain DJ / ATCC BAA-1303): hutU, Urocanate hydratase (C1DJM5; by sequence model)
- Bacillus anthracis: hutU, Urocanate hydratase (Q81Y46; by sequence model)
- Bacillus anthracis (strain A0248): hutU, Urocanate hydratase (C3P4M1; by sequence model)
- Bacillus anthracis (strain CDC 684 / NRRL 3495): hutU, Urocanate hydratase (C3L983; by sequence model)
- Bacillus cereus (strain 03BB102): hutU, Urocanate hydratase (C1EN92; by sequence model)
- Bacillus cereus (strain AH187): hutU, Urocanate hydratase (B7HKJ0; by sequence model)
- Bacillus cereus (strain AH820): hutU, Urocanate hydratase (B7JI79; by sequence model)
- Bacillus cereus (strain ATCC 10987 / NRS 248): hutU, Urocanate hydratase (Q733H9; by sequence model)
- Bacillus cereus (strain ATCC 14579 / DSM 31 / CCUG 7414 / JCM 2152 / NBRC 15305 / NCIMB 9373 / NCTC 2599 / NRRL B-3711): hutU, Urocanate hydratase (Q81AC7; by sequence model)
- Bacillus cereus (strain B4264): hutU, Urocanate hydratase (B7HCC9; by sequence model)
- Bacillus cereus (strain G9842): hutU, Urocanate hydratase (B7ISJ1; by sequence model)
- Bacillus cereus (strain Q1): hutU, Urocanate hydratase (B9IUG9; by sequence model)
- Bacillus cereus (strain ZK / E33L): hutU, Urocanate hydratase (Q637H9; by sequence model)
- Bacillus cytotoxicus (strain DSM 22905 / CIP 110041 / 391-98 / NVH 391-98): hutU, Urocanate hydratase (A7GQZ9; by sequence model)
- Bacillus mycoides (strain KBAB4) (Bacillus weihenstephanensis): hutU, Urocanate hydratase (A9VPT7; by sequence model)
- Bacillus thuringiensis (strain Al Hakam): hutU, Urocanate hydratase (A0RH38; by sequence model)
- Bacillus thuringiensis subsp. konkukian (strain 97-27): hutU, Urocanate hydratase (Q6HFF0; by sequence model)
- Bacillus velezensis (strain DSM 23117 / BGSC 10A6 / LMG 26770 / FZB42) (Bacillus amyloliquefaciens subsp. plantarum): hutU, Urocanate hydratase (A7ZAE5; by sequence model)
- Bdellovibrio bacteriovorus (strain ATCC 15356 / DSM 50701 / NCIMB 9529 / HD100): hutU, Urocanate hydratase (Q6MJM2; by sequence model)
- Beutenbergia cavernae (strain ATCC BAA-8 / DSM 12333 / CCUG 43141 / JCM 11478 / NBRC 16432 / NCIMB 13614 / HKI 0122): hutU, Urocanate hydratase (C5C4W6; by sequence model)
- Bradyrhizobium diazoefficiens (strain JCM 10833 / BCRC 13528 / IAM 13628 / NBRC 14792 / USDA 110): hutU, Urocanate hydratase (Q89GV4; by sequence model)
- Bradyrhizobium sp. (strain BTAi1 / ATCC BAA-1182): hutU, Urocanate hydratase (A5EQB6; by sequence model)
- Bradyrhizobium sp. (strain ORS 278): hutU, Urocanate hydratase (A4YNK8; by sequence model)
- Brucella abortus (strain 2308): hutU, Urocanate hydratase (Q2YIL8; by sequence model)
- Brucella abortus (strain S19): hutU, Urocanate hydratase (B2SD94; by sequence model)
- Brucella abortus biovar 1 (strain 9-941): hutU, Urocanate hydratase (Q579F0; by sequence model)
- Brucella anthropi (strain ATCC 49188 / DSM 6882 / CCUG 24695 / JCM 21032 / LMG 3331 / NBRC 15819 / NCTC 12168 / Alc 37) (Ochrobactrum anthropi): hutU, Urocanate hydratase (A6WYU6; by sequence model)
- Brucella canis (strain ATCC 23365 / NCTC 10854 / RM-666): hutU, Urocanate hydratase (A9MCL2; by sequence model)
- Brucella melitensis biotype 1 (strain ATCC 23456 / CCUG 17765 / NCTC 10094 / 16M): hutU, Urocanate hydratase (Q8YD12; by sequence model)
- Brucella melitensis biotype 2 (strain ATCC 23457): hutU, Urocanate hydratase (C0RM77; by sequence model)
- Brucella ovis (strain ATCC 25840 / 63/290 / NCTC 10512): hutU, Urocanate hydratase (A5VVJ8; by sequence model)
- Brucella suis (strain ATCC 23445 / NCTC 10510): hutU, Urocanate hydratase (A9WVU5; by sequence model)
- Brucella suis biovar 1 (strain 1330): hutU, Urocanate hydratase (Q8FVB2; by sequence model)
- Caenorhabditis elegans: uroc-1, Probable urocanate hydratase (Q9NAE2; by similarity)
- Caldanaerobacter subterraneus subsp. tengcongensis (strain DSM 15242 / JCM 11007 / NBRC 100824 / MB4) (Thermoanaerobacter tengcongensis): hutU, Urocanate hydratase (Q8RCH9; by sequence model)
- Caulobacter sp. (strain K31): hutU, Urocanate hydratase (B0SYU4; by sequence model)
- Caulobacter vibrioides (strain ATCC 19089 / CIP 103742 / CB 15) (Caulobacter crescentus): hutU, Urocanate hydratase (Q9A9M1; by sequence model)
- Caulobacter vibrioides (strain NA1000 / CB15N) (Caulobacter crescentus): hutU, Urocanate hydratase (B8H2R9; by sequence model)
- Chelativorans sp. (strain BNC1): hutU, Urocanate hydratase (Q11E20; by sequence model)
- Chromobacterium violaceum (strain ATCC 12472 / DSM 30191 / JCM 1249 / CCUG 213 / NBRC 12614 / NCIMB 9131 / NCTC 9757 / MK): hutU, Urocanate hydratase (Q7P190; by sequence model)
- Citrobacter koseri (strain ATCC BAA-895 / CDC 4225-83 / SGSC4696): hutU, Urocanate hydratase (A8AJ16; by sequence model)
- Deinococcus radiodurans (strain ATCC 13939 / DSM 20539 / JCM 16871 / CCUG 27074 / LMG 4051 / NBRC 15346 / NCIMB 9279 / VKM B-1422 / R1): hutU, Urocanate hydratase (Q9RZ02; by sequence model)
- Dictyostelium discoideum (Social amoeba): uroc1, Uurocanate hydratase (Q86AX3; by similarity)
- Enterobacter sp. (strain 638): hutU, Urocanate hydratase (A4W8B4; by sequence model)
- Fervidobacterium nodosum (strain ATCC 35602 / DSM 5306 / Rt17-B1): hutU, Urocanate hydratase (A7HN21; by sequence model)
- Geobacillus kaustophilus (strain HTA426): hutU, Urocanate hydratase (Q5L084; by sequence model)
- Geobacillus sp. (strain WCH70): hutU, Urocanate hydratase (C5DA19; by sequence model)
- Gillisella ampelina (strain ATCC BAA-846 / DSM 112012 / S4) (Agrobacterium vitis): hutU, Urocanate hydratase (B9K286; by sequence model)
- Hahella chejuensis (strain KCTC 2396): hutU, Urocanate hydratase (Q2SEP6; by sequence model)
- Halalkalibacterium halodurans (strain ATCC BAA-125 / DSM 18197 / FERM 7344 / JCM 9153 / C-125) (Bacillus halodurans): hutU, Urocanate hydratase (Q9KBE5; by sequence model)
- Halobacterium salinarum (strain ATCC 29341 / DSM 671 / R1): hutU, Probable urocanate hydratase (B0R541; by sequence model)
- Halobacterium salinarum (strain ATCC 700922 / JCM 11081 / NRC-1) (Halobacterium halobium): hutU, Probable urocanate hydratase (Q9HQD8; by sequence model)
- Herpetosiphon aurantiacus (strain ATCC 23779 / DSM 785 / 114-95): hutU, Urocanate hydratase (A9AW39; by sequence model)
- Hyphomonas neptunium (strain ATCC 15444): hutU, Urocanate hydratase (Q0BZK0; by sequence model)
- Idiomarina loihiensis (strain ATCC BAA-735 / DSM 15497 / L2-TR): hutU, Urocanate hydratase (Q5QV29; by sequence model)
- Klebsiella aerogenes (Enterobacter aerogenes): hutU, Urocanate hydratase (P12381)
- Klebsiella pneumoniae subsp. pneumoniae (strain ATCC 700721 / MGH 78578): hutU, Urocanate hydratase (A6T6L0; by sequence model)
- Klebsiella variicola (strain 342) (Klebsiella pneumoniae): hutU, Urocanate hydratase (B5XZ80; by sequence model)
- Maricaulis maris (strain MCS10) (Caulobacter maris): hutU, Urocanate hydratase (Q0AP94; by sequence model)
- Mesorhizobium japonicum (strain LMG 29417 / CECT 9101 / MAFF 303099) (Mesorhizobium loti (strain MAFF 303099)): hutU, Urocanate hydratase (Q983H8; by sequence model)
- Methylobacterium nodulans (strain LMG 21967 / CNCM I-2342 / ORS 2060): hutU, Urocanate hydratase (B8II06; by sequence model)
- Mus musculus (Mouse): Uroc1, Urocanate hydratase (Q8VC12; by similarity)
- Mycolicibacterium smegmatis (strain ATCC 700084 / mc(2)155) (Mycobacterium smegmatis): hutU, Urocanate hydratase (A0QRN3; by sequence model)
- Natranaerobius thermophilus (strain ATCC BAA-1301 / DSM 18059 / JW/NM-WN-LF): hutU, Urocanate hydratase (B2A3D8; by sequence model)
- Nocardioides sp. (strain ATCC BAA-499 / JS614): hutU, Urocanate hydratase (A1SQ09; by sequence model)
- Phenylobacterium zucineum (strain HLK1): hutU, Urocanate hydratase (B4REE0; by sequence model)
- Photobacterium profundum (strain SS9): hutU, Urocanate hydratase (Q6LQ57; by sequence model)
- Photorhabdus laumondii subsp. laumondii (strain DSM 15139 / CIP 105565 / TT01) (Photorhabdus luminescens subsp. laumondii): hutU, Urocanate hydratase (Q7N295; by sequence model)
- Pseudoalteromonas translucida (strain TAC 125): hutU, Urocanate hydratase (Q3IJC7; by sequence model)
- Pseudomonas aeruginosa (strain ATCC 15692 / DSM 22644 / CIP 104116 / JCM 14847 / LMG 12228 / 1C / PRS 101 / PAO1): hutU, Urocanate hydratase (Q9HU83; by sequence model)
- Pseudomonas aeruginosa (strain LESB58): hutU, Urocanate hydratase (B7V3J3; by sequence model)
- Pseudomonas aeruginosa (strain UCBPP-PA14): hutU, Urocanate hydratase (Q02ER6; by sequence model)
- Pseudomonas entomophila (strain DSM 28517 / CCUG 61470 / CECT 7985 / L48): hutU, Urocanate hydratase (Q1I3Q8; by sequence model)
- Pseudomonas fluorescens (strain SBW25): hutU, Urocanate hydratase (C3K803; by sequence model)
- Pseudomonas paraeruginosa (strain DSM 24068 / PA7) (Pseudomonas aeruginosa (strain PA7)): hutU, Urocanate hydratase (A6VDL7; by sequence model)
- Pseudomonas putida (strain ATCC 47054 / DSM 6125 / CFBP 8728 / NCIMB 11950 / KT2440): hutU, Urocanate hydratase (Q88CZ6; by sequence model)
- Pseudomonas putida (strain ATCC 700007 / DSM 6899 / JCM 31910 / BCRC 17059 / LMG 24140 / F1): hutU, Urocanate hydratase (A5WA67; by sequence model)
- Pseudomonas putida (strain GB-1): hutU, Urocanate hydratase (B0KM58; by sequence model)
- Pseudomonas putida (strain W619): hutU, Urocanate hydratase (B1J2Q5; by sequence model)
- Pseudomonas savastanoi pv. phaseolicola (strain 1448A / Race 6) (Pseudomonas syringae pv. phaseolicola (strain 1448A / Race 6)): hutU, Urocanate hydratase (Q48CE0; by sequence model)
- Pseudomonas syringae: hutU, Urocanate hydratase (Q9AGU4; by sequence model)
- Pseudomonas syringae pv. syringae (strain B728a): hutU, Urocanate hydratase (Q4ZLW7; by sequence model)
- Pseudomonas syringae pv. tomato (strain ATCC BAA-871 / DC3000): hutU, Urocanate hydratase (Q87UM6; by sequence model)
- Ralstonia nicotianae (strain ATCC BAA-1114 / GMI1000) (Ralstonia solanacearum): hutU, Urocanate hydratase (Q8XW28; by sequence model)
- Rhizobium meliloti (strain 1021) (Ensifer meliloti) (Sinorhizobium meliloti): hutU, Urocanate hydratase (Q92V80; by sequence model)
- Rhizobium rhizogenes (strain K84 / ATCC BAA-868) (Agrobacterium radiobacter): hutU, Urocanate hydratase (B9JDB9; by sequence model)
- Rhizorhabdus wittichii (strain DSM 6014 / CCUG 31198 / JCM 15750 / NBRC 105917 / EY 4224 / RW1) (Sphingomonas wittichii): hutU, Urocanate hydratase (A5VFA2; by sequence model)
- Rhodospirillum rubrum (strain ATCC 11170 / ATH 1.1.1 / DSM 467 / LMG 4362 / NCIMB 8255 / S1): hutU, Urocanate hydratase (Q2RUU0; by sequence model)
- Rubrobacter xylanophilus (strain DSM 9941 / JCM 11954 / NBRC 16129 / PRD-1): hutU, Urocanate hydratase (Q1AYH3; by sequence model)
- Saccharopolyspora erythraea (strain ATCC 11635 / DSM 40517 / JCM 4748 / NBRC 13426 / NCIMB 8594 / NRRL 2338): hutU, Urocanate hydratase (A4FNF1; by sequence model)
- Salmonella agona (strain SL483): hutU, Urocanate hydratase (B5F068; by sequence model)
- Salmonella arizonae (strain ATCC BAA-731 / CDC346-86 / RSK2980): hutU, Urocanate hydratase (A9MJF0; by sequence model)
- Salmonella choleraesuis (strain SC-B67): hutU, Urocanate hydratase (Q57RG7; by sequence model)
- Salmonella dublin (strain CT_02021853): hutU, Urocanate hydratase (B5FP57; by sequence model)
- Salmonella enteritidis PT4 (strain P125109): hutU, Urocanate hydratase (B5QX61; by sequence model)
- Salmonella gallinarum (strain 287/91 / NCTC 13346): hutU, Urocanate hydratase (B5R757; by sequence model)
- Salmonella heidelberg (strain SL476): hutU, Urocanate hydratase (B4TC44; by sequence model)
- Salmonella newport (strain SL254): hutU, Urocanate hydratase (B4SZJ3; by sequence model)
- Salmonella paratyphi B (strain ATCC BAA-1250 / SPB7): hutU, Urocanate hydratase (A9MTJ2; by sequence model)
- Salmonella paratyphi C (strain RKS4594): hutU, Urocanate hydratase (C0PWX8; by sequence model)
- Salmonella schwarzengrund (strain CVM19633): hutU, Urocanate hydratase (B4TQT5; by sequence model)
- Salmonella typhi: hutU, Urocanate hydratase (Q8Z897; by sequence model)
- Shewanella baltica (strain OS155 / ATCC BAA-1091): hutU, Urocanate hydratase (A3DAF4; by sequence model)
- Shewanella baltica (strain OS185): hutU, Urocanate hydratase (A6WHI0; by sequence model)
- Shewanella baltica (strain OS195): hutU, Urocanate hydratase (A9KV80; by sequence model)
- Shewanella baltica (strain OS223): hutU, Urocanate hydratase (B8E3L7; by sequence model)
- Shewanella frigidimarina (strain NCIMB 400): hutU, Urocanate hydratase (Q07W36; by sequence model)
- Shewanella halifaxensis (strain HAW-EB4): hutU, Urocanate hydratase (B0TM56; by sequence model)
- Shewanella oneidensis (strain ATCC 700550 / JCM 31522 / CIP 106686 / LMG 19005 / NCIMB 14063 / MR-1): hutU, Urocanate hydratase (Q8EKJ5; by sequence model)
- Shewanella pealeana (strain ATCC 700345 / ANG-SQ1): hutU, Urocanate hydratase (A8HA92; by sequence model)
- Shewanella piezotolerans (strain WP3 / JCM 13877): hutU, Urocanate hydratase (B8CGY4; by sequence model)
- Shewanella putrefaciens (strain CN-32 / ATCC BAA-453): hutU, Urocanate hydratase (A4Y1I2; by sequence model)
- Shewanella sediminis (strain HAW-EB3): hutU, Urocanate hydratase (A8G1S6; by sequence model)
- Shewanella sp. (strain ANA-3): hutU, Urocanate hydratase (A0KRC6; by sequence model)
- Shewanella sp. (strain MR-4): hutU, Urocanate hydratase (Q0HP37; by sequence model)
- Shewanella sp. (strain MR-7): hutU, Urocanate hydratase (Q0I0K5; by sequence model)
- Shewanella sp. (strain W3-18-1): hutU, Urocanate hydratase (A1RQ57; by sequence model)
- Shewanella woodyi (strain ATCC 51908 / MS32): hutU, Urocanate hydratase (B1KP56; by sequence model)
- Shouchella clausii (strain KSM-K16) (Alkalihalobacillus clausii): hutU, Urocanate hydratase (Q5WCP7; by sequence model)
- Sphingopyxis alaskensis (strain DSM 13593 / LMG 18877 / RB2256) (Sphingomonas alaskensis): hutU, Urocanate hydratase (Q1GSG8; by sequence model)
- Staphylococcus aureus (strain COL): hutU, Urocanate hydratase (Q5HDM6; by sequence model)
- Staphylococcus aureus (strain MRSA252): hutU, Urocanate hydratase (Q6GEA4; by sequence model)
- Staphylococcus aureus (strain MSSA476): hutU, Urocanate hydratase (Q6G6Y9; by sequence model)
- Staphylococcus aureus (strain MW2): hutU, Urocanate hydratase (P67418; by sequence model)
- Staphylococcus aureus (strain Mu50 / ATCC 700699): hutU, Urocanate hydratase (Q931G1; by sequence model)
- Staphylococcus aureus (strain N315): hutU, Urocanate hydratase (P67417; by sequence model)
- Staphylococcus saprophyticus subsp. saprophyticus (strain ATCC 15305 / DSM 20229 / NCIMB 8711 / NCTC 7292 / S-41): hutU, Urocanate hydratase (Q49ZQ7; by sequence model)
- Stenotrophomonas maltophilia (strain K279a): hutU, Urocanate hydratase (B2FKG1; by sequence model)
- Stenotrophomonas maltophilia (strain R551-3): hutU, Urocanate hydratase (B4SP57; by sequence model)
- Streptomyces avermitilis (strain ATCC 31267 / DSM 46492 / JCM 5070 / NBRC 14893 / NCIMB 12804 / NRRL 8165 / MA-4680): hutU, Urocanate hydratase (Q82HL2; by sequence model)
- Streptomyces coelicolor (strain ATCC BAA-471 / A3(2) / M145): hutU, Urocanate hydratase (Q9KZ75; by sequence model)
- Streptomyces griseus subsp. griseus (strain JCM 4626 / CBS 651.72 / NBRC 13350 / KCC S-0626 / ISP 5235): hutU, Urocanate hydratase (B1VUR5; by sequence model)
- Symbiobacterium thermophilum (strain DSM 24528 / JCM 14929 / IAM 14863 / T): hutU, Urocanate hydratase (Q67JH5; by sequence model)
- Thermoanaerobacter pseudethanolicus (strain ATCC 33223 / 39E) (Clostridium thermohydrosulfuricum): hutU, Urocanate hydratase (B0KCB9; by sequence model)
- Thermoplasma acidophilum (strain ATCC 25905 / DSM 1728 / JCM 9062 / NBRC 15155 / AMRC-C165): hutU, Probable urocanate hydratase (Q9HLI9; by sequence model)
- Thermoplasma volcanium (strain ATCC 51530 / DSM 4299 / JCM 9571 / NBRC 15438 / GSS1): hutU, Probable urocanate hydratase (Q978N4; by sequence model)
- Thermosipho africanus (strain TCF52B): hutU, Urocanate hydratase (B7IF30; by sequence model)
- Thermosipho melanesiensis (strain DSM 12029 / CIP 104789 / BI429): hutU, Urocanate hydratase (A6LP75; by sequence model)
- Trifolium repens (Creeping white clover): Urocanate hydratase (P53385)
- Vibrio atlanticus (strain LGP32) (Vibrio splendidus (strain Mel32)): hutU, Urocanate hydratase (B7VMU2; by sequence model)
- Vibrio campbellii (strain ATCC BAA-1116): hutU, Urocanate hydratase (A7MVK1; by sequence model)
- Vibrio cholerae serotype O1 (strain ATCC 39315 / El Tor Inaba N16961): hutU, Urocanate hydratase (Q9KSQ3; by sequence model)
- Vibrio cholerae serotype O1 (strain ATCC 39541 / Classical Ogawa 395 / O395): hutU, Urocanate hydratase (A5F1X6; by sequence model)
- Vibrio cholerae serotype O1 (strain M66-2): hutU, Urocanate hydratase (C3LLP9; by sequence model)
- Vibrio parahaemolyticus serotype O3:K6 (strain RIMD 2210633): hutU, Urocanate hydratase (Q87Q76; by sequence model)
- Vibrio vulnificus (strain CMCP6): hutU, Urocanate hydratase (Q8DA20; by sequence model)
- Vibrio vulnificus (strain YJ016): hutU, Urocanate hydratase (Q7MK59; by sequence model)
- Xanthomonas campestris pv. campestris (strain ATCC 33913 / DSM 3586 / NCPPB 528 / LMG 568 / P 25): hutU, Urocanate hydratase (P58988; by sequence model)
- Xanthomonas citri pv. citri (strain 306): hutU, Urocanate hydratase (P58987; by sequence model)
- Xanthomonas euvesicatoria pv. vesicatoria (strain 85-10) (Xanthomonas campestris pv. vesicatoria): hutU, Urocanate hydratase (Q3BV06; by sequence model)
- Yersinia enterocolitica serotype O:8 / biotype 1B (strain NCTC 13174 / 8081): hutU, Urocanate hydratase (A1JSW8; by sequence model)
- Yersinia pestis: hutU, Urocanate hydratase (Q8ZA09; by sequence model)
- Yersinia pestis (strain Pestoides F): hutU, Urocanate hydratase (A4TS44; by sequence model)
- Yersinia pestis bv. Antiqua (strain Antiqua): hutU, Urocanate hydratase (Q1C0F6; by sequence model)
- Yersinia pestis bv. Antiqua (strain Nepal516): hutU, Urocanate hydratase (Q1CDD8; by sequence model)
- Yersinia pseudotuberculosis serotype I (strain IP32953): hutU, Urocanate hydratase (Q664B7; by sequence model)
- Yersinia pseudotuberculosis serotype IB (strain PB1/+): hutU, Urocanate hydratase (B2K6P6; by sequence model)
- Yersinia pseudotuberculosis serotype O:1b (strain IP 31758): hutU, Urocanate hydratase (A7FP52; by sequence model)
- Yersinia pseudotuberculosis serotype O:3 (strain YPIII): hutU, Urocanate hydratase (B1JH60; by sequence model)

Literature: PMID:15313616
